Possible Homo sapiens genes, matched automatically to the figure's text: VEGFA, VEGFD, MYC, VEGFB, VEGFC, CD52, PGF

Caption: Increasing number of studies indicate that circulating EVs may play a critical role in modulating CLL tumor microenviroment. CLL MVs are shown to activate the bone marrow stromal cells (BMSCs) via transfer of bioactive molecules including Axl receptor tyrosine kinase. In turn, the activated BMSCs produce increased levels of VEGF, a survival factor for the leukemic B-cells. Interaction of CLL BMSCs with CLL MVs has also been shown to activate the β-catenin signaling pathway leading to increased expression of cyclin D1 and c-Myc, important regulators of cell cycle. On the other hand, CLL-derived exosomes are actively incorporated by endothelial cells and mesenchymal stem cells ex vivo and in vivo and that the transfer of exosomal protein and microRNA induces an inflammatory phenotype in the target cells, which resembles the phenotype of cancer-associated fibroblasts. CLL-EVs released by activated CLL B-cells are reported to augment immune synapse activity while downregulating CD69 expression levels on CD4+ T cells. In total it is likely that CLL EVs target diverse cell types in bone marrow or other lymphoid tissues to reprogram the function of CLL tumor microenvironment favoring the disease process.
Paper: Microvesicles in CLL: predictor of disease progression/relapse. Guru P. Maiti, et al. Oncotarget. 2017 Oct 31;8(53):90632-90633. PMC5710871, F1
Pathway figure: Microvesicles in CLL: predictor of disease progression/relapse
